Automatic matches of the figure's words to Homo sapiens gene names (unchecked): LYN, SYK, BTK, MROS, RAF1, TIRAP, MYD88

Caption: Pattern recognition receptors on mast cells and signal transduction pathways. Plasma membrane of the mast cell is a platform for pattern recognition receptors (PRRs), such as myeloid C-type lectin receptor (Dectin), Toll-like receptor (TLR), and macrophage-inducible C-type lectin (Mincle). Mincle/Dectin 3 (family member 3), Dectin 2/3, Dectin-1, and TLR: 4/2, 4, 2/1, 2/6, 5, 3 were identified respectively as receptors for: alpha-mannose, alpha-mannan, beta-glucan, lipopolysaccharide (LPS); triacyl-, diacyl-lipopeptide, flagellin, and double-stranded RNA (dsRNA). In a stressed mast cell (e.g., viral, bacterial, and fungal infections), activation of PRRs triggers the cell signaling, leading to the production of pro-inflammatory cytokines and degranulation. Mincle/Dectin3- and 2/3-dependent signaling activates tyrosine protein kinase Syk (known as spleen tyrosine kinase Syk) associated with protein kinase C (PKC) recruitment, resulting in mitochondrial reactive oxygen species (mROS) production and involvement of the following: c-Jun N-terminal kinase (JNK) and p38 mitogen-activated protein kinase (p38). Dectin 1 triggers the activity of a low-molecular-weight GDP/GTP-binding guanine triphosphatase (Ras); this, in turn, promotes a cascade of events leading to activation of proto-oncogene serine/threonine-kinase isoform Raf 1. Stimulation of the cell-surface receptors leads to activation of kappa-light-chain-enhancer nuclear factor of activated B cells (NF-kappa B) and rapid changes in gene expression. Intracellular signaling pathway involves tyrosine-protein kinase Lyn (Lyn) undergoing phosphorylation/activation and triggering a cascade of signaling events mediated by activation of Bruton’s tyrosine kinase (BTK) and phospholipase C (PLC) that results in the generation of second messengers: diacylglycerol (DAG) and inositol triphosphate (IP3), as well as in Ca2+ mobilization. DAG interacts with PKC, hence activating its influence on transcription and cytokine generation. Moreover, activation of NF-kappa B occurs through the intracellular docking proteins: myeloid differentiation factor 88 (MyD88) and Toll/Interleukin-1 (TIR)-containing adaptor inducing interferon-beta (TRIF). Thus, the signal is transduced through: MyD88, TIR-containing adaptor protein (TIRAP), and TRIF-related adaptor molecule (TRAM).
Paper: The Multifaceted Roles of Mast Cells in Immune Homeostasis, Infections and Cancers. Anna Sobiepanek, et al. Int J Mol Sci. 2022 Feb;23(4):2249. PMC8875910, F1
Pathway figure: Multifaceted Roles of Mast Cells in Immune Homeostasis, Infections and Cancers
